SynGO synapse annotation of Prkar2b
GO-CAM causal activity model. Organism: Mus musculus.
Rationale: Confocal microscopy experiments described in this article provide evidence that PKA RIIB is present at the postsynapse. Images suggest that RIIB is localized to dendritic spines, but the resolution is not sufficient to make that claim. A knockout control for the antibody is not provided. 23/5/2017: - Fig.4 literal: "Arrows indicate the localization of PKARIIβ at the base of dendritic spines.". I agree on the selected 'postsynapse' term.. Experimental description: Co-staining of endogenous LRRK2 (green) and PKARIIβ (red) in cultured mouse hippocampal neurons at 15 DIV. The middle two panels show the boxed areas in the top panel. The bottom panel shows LRRK2 (green) and PKARIIβ (red) staining in 15 DIV Lrrk2-/- hippocampal neurons (arrowheads point to dendritic spines). Scale bars represent 20 μm (top) and 5 μm (bottom).
Gene products: Prkar2b

Annotated activities:
1. activity of Prkar2b [cell-based assay, confocal microscopy, immunodetection assay: PMID 24464040]
   occurs in: postsynapse (part of hippocampal formation) [PMID 24464040]